tRNA modification GTPase MnmE (gene MNME, UniProt A7GYZ1, HMDBP13552)

Organism: Campylobacter curvus 525.92
EC: 3.6.-.-
Specific function: Exhibits a very high intrinsic GTPase hydrolysis rate. Involved in the addition of a carboxymethylaminomethyl (cmnm) group at the wobble position (U34) of certain tRNAs, forming tRNA-cmnm(5)s(2)U34.
Domains: MMR_HSR1 (PF01926), TrmE_N (PF10396), MnmE_helical (PF12631)

Associated metabolites
Formyltetrahydrofolate

Gene Ontology
Biological process: tRNA modification
Cellular component: cytoplasm
Molecular function: metal ion binding; GTPase activity; GTP binding